Reaction: a tubulin + H2O = L-glutamate + a Delta2-tubulin
Mass and charge balanced.

The same reaction in each source database:
- MetaCyc: a tubulin + H2O => a Delta2-tubulin + L-glutamate

Names: tubulin-glutamate carboxypeptidase
EC numbers: 3.4.17.24 (tubulin-glutamate carboxypeptidase)
Source identifiers: MetaCyc RXN-20873
MetaNetX MNXR165120
